Pathway figure: deficiency-responsive signaling pathway
Paper: Two bHLH Transcription Factors, bHLH34 and bHLH104, Regulate Iron Homeostasis in Arabidopsis thaliana. Xiaoli Li, et al. Plant Physiol. 2016 Apr;170(4):2478-2493. PMC4825117, F12

Caption: deficiency-responsive signaling pathway. deficiency stabilizes the BTS protein that interacts with bHLH104 and bHLH105. bHLH34, bHLH104, and bHLH105 can form homodimers or heterodimers to activate the transcription of bHLH38/39/100/101 and PYE. FIT interacts with bHLH38/39/100/101 to activate the transcription of FRO2 and IRT1. PYE regulates the expression of ZIF1 and NAS4 negatively. MYB10 and MYB72 regulate the expression of NAS4 positively. The induction of MYB10/72 by deficiency is partially dependent on FIT; bHLH34/104/105 are required for the induction of FIT and MYB10/72.
